Text mining of the figure suggests these Homo sapiens genes: PKM, LDHA

Caption: The modulatory effects of leptin and adiponectin on glucose metabolism in cancer cells. Glucose metabolism is profoundly remodeled in tumor cells, characterized by upregulation of glucose uptake and glycolytic pathway. Leptin promotes glycolysis by elevating expression and membrane translocation of glucose transporters (GLUTs), as well as increased expression of key enzymes in this pathway, including hexokinase, the M2 isoform of pyruvate kinase (PKM2), and lactate dehydrogenase A (LDHA). In addition, leptin increases expression of glucose-6-phosphate dehydrogenase (G6PDH), leading to upregulation of pentose phosphate pathway (PPP) for generating nicotinamide adenine dinucleotide phosphate (NADPH), pentose, and ribose-5-phosphate. In contrast, adiponectin appears to counteract the Warburg effect. Through activation of AMP-activated protein kinase (AMPK), it is assumed that adiponectin downregulates LDHA to inhibit the production of lactate from pyruvate but also reduces expression of pyruvate dehydrogenase kinase 1 (PDK1), a suppressor of pyruvate dehydrogenase complex (PDC), to increase the conversion of pyruvate to acetyl-CoA. Enlarged arrows denote the metabolic pathways activated by leptin/adiponectin.
Paper: Tumor Metabolic Reprogramming by Adipokines as a Critical Driver of Obesity-Associated Cancer Progression. Duc-Vinh Pham, et al. Int J Mol Sci. 2021 Feb;22(3):1444. PMC7867092, F1
Pathway figure: Modulatory effects of leptin and adiponectin on glucose metabolism in cancer cells
